Curated chemical-gene interactions, Comparative Toxicogenomics Database (part 5 of 8)
Organism: Rattus norvegicus

- [bisphenol A co-treated with the compound co-treated with Dibutyl Phthalate] affects the methylation of NTF3 promoter (PMID 23359474)
- [bisphenol A co-treated with the compound co-treated with Dibutyl Phthalate] affects the methylation of NTNG1 promoter (PMID 23359474)
- [bisphenol A co-treated with the compound co-treated with Dibutyl Phthalate] affects the methylation of NTNG2 promoter (PMID 23359474)
- [Dibutyl Phthalate co-treated with the compound co-treated with vinclozolin co-treated with prochloraz co-treated with procymidone co-treated with Linuron co-treated with epoxiconazole co-treated with Dichlorodiphenyl Dichloroethylene] results in decreased expression of NTRK2 mRNA (PMID 25607892)
- [diethyl phthalate co-treated with the compound co-treated with Dibutyl Phthalate co-treated with diisononyl phthalate co-treated with diisobutyl phthalate co-treated with butylbenzyl phthalate] results in decreased expression of OLFM1 mRNA (PMID 31199487)
- [bisphenol A co-treated with the compound co-treated with Dibutyl Phthalate] affects the methylation of OR1N1 promoter (PMID 23359474)
- [Genistein co-treated with the compound] results in decreased expression of OR2H1 mRNA (PMID 36674726)
- [bisphenol A co-treated with the compound co-treated with Dibutyl Phthalate] affects the methylation of OR2H15 promoter (PMID 23359474)
- [bisphenol A co-treated with the compound co-treated with Dibutyl Phthalate] affects the methylation of OR9K2 promoter (PMID 23359474)
- [bisphenol A co-treated with the compound co-treated with Dibutyl Phthalate] affects the methylation of ORC4 promoter (PMID 23359474)
- [Genistein co-treated with the compound] results in increased expression of P4HA1 mRNA (PMID 36674726)
- [bisphenol A co-treated with the compound co-treated with Dibutyl Phthalate] affects the methylation of PALM promoter (PMID 23359474)
- [the compound co-treated with Genistein] results in decreased expression of PAX5 mRNA (PMID 32533902)
- Zinc inhibits the reaction [the compound results in decreased expression of PAX6 protein] (PMID 35841924)
- [bisphenol A co-treated with the compound co-treated with Dibutyl Phthalate] affects the methylation of PCDHB15 promoter (PMID 23359474)
- Genistein inhibits the reaction [the compound results in increased expression of PCNA mRNA] (PMID 26316063)
- [diethyl phthalate co-treated with the compound co-treated with Dibutyl Phthalate co-treated with diisononyl phthalate co-treated with diisobutyl phthalate co-treated with butylbenzyl phthalate] results in decreased expression of PCP4 mRNA (PMID 31199487)
- [bisphenol A co-treated with the compound co-treated with Dibutyl Phthalate] affects the methylation of PDCD11 promoter (PMID 23359474)
- [the compound co-treated with Genistein] results in decreased expression of PDGFRA mRNA (PMID 25031359)
- [the compound co-treated with Genistein] results in decreased expression of PDGFRA protein (PMID 25031359)
- [the compound co-treated with Dietary Fats] results in increased expression of PDK4 protein (PMID 31732953)
- [the compound co-treated with Genistein] results in increased expression of PELI1 mRNA (PMID 32533902)
- [bisphenol A co-treated with the compound co-treated with Dibutyl Phthalate] affects the methylation of PEPD promoter (PMID 23359474)
- [bisphenol A co-treated with the compound co-treated with Dibutyl Phthalate] affects the methylation of PER1 promoter (PMID 23359474)
- [the compound co-treated with Genistein] results in increased expression of PFN2 mRNA (PMID 32533902)
- [Dibutyl Phthalate co-treated with the compound co-treated with vinclozolin co-treated with prochloraz co-treated with procymidone co-treated with Linuron co-treated with epoxiconazole co-treated with Dichlorodiphenyl Dichloroethylene] results in decreased expression of PGR mRNA (PMID 25607892)
- [bisphenol A co-treated with the compound co-treated with Dibutyl Phthalate] affects the methylation of PI16 promoter (PMID 23359474)
- [BMS 754807 co-treated with the compound] results in decreased expression of PIK3CG mRNA (PMID 31212184)
- [BMS 754807 co-treated with the compound] results in decreased phosphorylation of PIK3CG protein (PMID 31212184)
- BMS 754807 inhibits the reaction [the compound results in increased expression of PIK3CG protein] (PMID 31212184)
- [Sirolimus co-treated with the compound] results in decreased phosphorylation of PIK3CG protein (PMID 31212184)
- [the compound co-treated with Genistein] results in increased expression of PIP5K1A mRNA (PMID 32533902)
- [bisphenol A co-treated with the compound co-treated with Dibutyl Phthalate] affects the methylation of PITX3 promoter (PMID 23359474)
- [Genistein co-treated with the compound] results in decreased expression of PKMYT1 mRNA (PMID 36674726)
- [bisphenol A co-treated with the compound co-treated with Dibutyl Phthalate] affects the methylation of PLEKHH3 promoter (PMID 23359474)
- [bisphenol A co-treated with the compound co-treated with Dibutyl Phthalate] affects the methylation of PLIN5 promoter (PMID 23359474)
- [diethyl phthalate co-treated with the compound co-treated with Dibutyl Phthalate co-treated with diisononyl phthalate co-treated with diisobutyl phthalate co-treated with butylbenzyl phthalate] results in decreased expression of PLPPR3 mRNA (PMID 31199487)
- [diethyl phthalate co-treated with the compound co-treated with Dibutyl Phthalate co-treated with diisononyl phthalate co-treated with diisobutyl phthalate co-treated with butylbenzyl phthalate] results in decreased expression of PLS1 mRNA (PMID 31199487)
- [Benzo(a)pyrene co-treated with the compound] results in increased expression of PPARA mRNA (PMID 20920559)
- [the compound co-treated with Dietary Fats] results in increased expression of PPARA mRNA (PMID 33166671)
- N-(N-(3,5-difluorophenacetyl)alanyl)phenylglycine tert-butyl ester inhibits the reaction [the compound results in decreased expression of PPARA protein] (PMID 36988346)
- [Benzo(a)pyrene co-treated with the compound] results in increased expression of PPARG mRNA (PMID 20920559)
- [Benzo(a)pyrene co-treated with the compound] results in increased expression of PPARG protein (PMID 20920559)
- [Dietary Fats co-treated with diethyl phthalate co-treated with the compound co-treated with Dibutyl Phthalate co-treated with diisononyl phthalate co-treated with diisobutyl phthalate co-treated with butylbenzyl phthalate] results in decreased expression of PPARG mRNA (PMID 30599393)
- Dietary Fats inhibits the reaction [the compound results in increased expression of PPARG mRNA] (PMID 31262386)
- [the compound co-treated with Dietary Fats] results in increased expression of PPARG protein (PMID 31262386)
- Vitamin E inhibits the reaction [the compound results in increased expression of PPARG mRNA] (PMID 28532275)
- [the compound co-treated with Dietary Fats] results in increased expression of PPARGC1A mRNA (PMID 33166671)
- [bisphenol A co-treated with the compound co-treated with Dibutyl Phthalate] affects the methylation of PPP1R10 promoter (PMID 23359474)
- the compound results in decreased expression of and results in increased activity of PPP2CA protein (PMID 35841924)
- [diethyl phthalate co-treated with the compound co-treated with Dibutyl Phthalate co-treated with diisononyl phthalate co-treated with diisobutyl phthalate co-treated with butylbenzyl phthalate] results in decreased expression of PPP2R2B mRNA (PMID 31199487)
- [diethyl phthalate co-treated with the compound co-treated with Dibutyl Phthalate co-treated with diisononyl phthalate co-treated with diisobutyl phthalate co-treated with butylbenzyl phthalate] results in decreased expression of PRIMA1 mRNA (PMID 31199487)
- [Dibutyl Phthalate co-treated with the compound co-treated with vinclozolin co-treated with prochloraz co-treated with procymidone co-treated with Linuron co-treated with epoxiconazole co-treated with Dichlorodiphenyl Dichloroethylene] results in decreased expression of PRKN mRNA (PMID 25607892)
- [the compound co-treated with Genistein] results in decreased expression of PROK1 mRNA (PMID 32533902)
- [diethyl phthalate co-treated with the compound co-treated with Dibutyl Phthalate co-treated with diisononyl phthalate co-treated with diisobutyl phthalate co-treated with butylbenzyl phthalate] results in decreased expression of PRPH mRNA (PMID 31199487)
- [the compound co-treated with Genistein] results in increased expression of PRPS1 mRNA (PMID 25031359)
- [bisphenol A co-treated with the compound co-treated with Dibutyl Phthalate] affects the methylation of PRPS2 promoter (PMID 23359474)
- [bisphenol A co-treated with the compound co-treated with Dibutyl Phthalate] affects the methylation of PRSS57 promoter (PMID 23359474)
- [bisphenol A co-treated with the compound co-treated with Dibutyl Phthalate] affects the methylation of PSMA6-PS1 promoter (PMID 23359474)
- [bisphenol A co-treated with the compound] results in decreased expression of PTEN protein (PMID 34910997)
- [Plant Extracts co-treated with the compound] results in decreased expression of PTEN mRNA (PMID 29777495)
- [diethyl phthalate co-treated with the compound co-treated with Dibutyl Phthalate co-treated with diisononyl phthalate co-treated with diisobutyl phthalate co-treated with butylbenzyl phthalate] results in decreased expression of PTGES mRNA (PMID 31199487)
- [diethyl phthalate co-treated with the compound co-treated with Dibutyl Phthalate co-treated with diisononyl phthalate co-treated with diisobutyl phthalate co-treated with butylbenzyl phthalate] results in decreased expression of PTGR1 mRNA (PMID 31199487)
- [the compound co-treated with Genistein] results in increased expression of PTPN2 mRNA (PMID 32533902)
- [the compound co-treated with Genistein] results in increased expression of PTPRJ mRNA (PMID 32533902)
- [diethyl phthalate co-treated with the compound co-treated with Dibutyl Phthalate co-treated with diisononyl phthalate co-treated with diisobutyl phthalate co-treated with butylbenzyl phthalate] results in decreased expression of PTPRN mRNA (PMID 31199487)
- [bisphenol A co-treated with the compound co-treated with Dibutyl Phthalate] affects the methylation of PTPRS promoter (PMID 23359474)
- [bisphenol A co-treated with the compound co-treated with Dibutyl Phthalate] affects the methylation of PUSL1 promoter (PMID 23359474)
- [bisphenol A co-treated with the compound co-treated with Dibutyl Phthalate] affects the methylation of PYGL promoter (PMID 23359474)
- [diethyl phthalate co-treated with the compound co-treated with Dibutyl Phthalate co-treated with diisononyl phthalate co-treated with diisobutyl phthalate co-treated with butylbenzyl phthalate] results in decreased expression of QSOX1 mRNA (PMID 31199487)
- [bisphenol A co-treated with the compound co-treated with Dibutyl Phthalate] affects the methylation of RAB13 promoter (PMID 23359474)
- [diethyl phthalate co-treated with the compound co-treated with Dibutyl Phthalate co-treated with diisononyl phthalate co-treated with diisobutyl phthalate co-treated with butylbenzyl phthalate] results in decreased expression of RAB3B mRNA (PMID 31199487, 37690569)
- [diethyl phthalate co-treated with the compound co-treated with Dibutyl Phthalate co-treated with diisononyl phthalate co-treated with diisobutyl phthalate co-treated with butylbenzyl phthalate] results in decreased expression of RAB3B protein (PMID 37690569)
- [diethyl phthalate co-treated with the compound co-treated with Dibutyl Phthalate co-treated with diisononyl phthalate co-treated with diisobutyl phthalate co-treated with butylbenzyl phthalate] results in decreased expression of RAB6B mRNA (PMID 31199487, 37690569)
- [diethyl phthalate co-treated with the compound co-treated with Dibutyl Phthalate co-treated with diisononyl phthalate co-treated with diisobutyl phthalate co-treated with butylbenzyl phthalate] results in decreased expression of RAB6B protein (PMID 37690569)
- [bisphenol A co-treated with the compound co-treated with Dibutyl Phthalate] affects the methylation of RANBP3L promoter (PMID 23359474)
- [the compound co-treated with Genistein] results in increased expression of RAPGEF4 mRNA (PMID 32533902)
- [the compound co-treated with Genistein] results in increased expression of RASGEF1C mRNA (PMID 25031359)
- [diethyl phthalate co-treated with the compound co-treated with Dibutyl Phthalate co-treated with diisononyl phthalate co-treated with diisobutyl phthalate co-treated with butylbenzyl phthalate] results in decreased expression of RASSF4 mRNA (PMID 31199487)
- Zinc inhibits the reaction [the compound results in decreased expression of RBFOX3 protein] (PMID 35841924)
- Quercetin inhibits the reaction [the compound results in increased expression of RELA mRNA] (PMID 35510228)
- [Dibutyl Phthalate co-treated with the compound co-treated with vinclozolin co-treated with prochloraz co-treated with procymidone co-treated with Linuron co-treated with epoxiconazole co-treated with Dichlorodiphenyl Dichloroethylene] results in increased expression of RELN mRNA (PMID 25607892)
- [diethyl phthalate co-treated with the compound co-treated with Dibutyl Phthalate co-treated with diisononyl phthalate co-treated with diisobutyl phthalate co-treated with butylbenzyl phthalate] results in decreased expression of RESP18 mRNA (PMID 31199487)
- [bisphenol A co-treated with the compound co-treated with Dibutyl Phthalate] affects the methylation of RNASEK promoter (PMID 23359474)
- [diethyl phthalate co-treated with the compound co-treated with Dibutyl Phthalate co-treated with diisononyl phthalate co-treated with diisobutyl phthalate co-treated with butylbenzyl phthalate] results in increased expression of RNF183 mRNA (PMID 31199487)
- [Dibutyl Phthalate co-treated with the compound co-treated with vinclozolin co-treated with prochloraz co-treated with procymidone co-treated with Linuron co-treated with epoxiconazole co-treated with Dichlorodiphenyl Dichloroethylene] results in decreased expression of ROBO1 mRNA (PMID 25607892)
- [bisphenol A co-treated with the compound co-treated with Dibutyl Phthalate] affects the methylation of RPL36 promoter (PMID 23359474)
- [the compound co-treated with Genistein] results in increased expression of RPS6KA3 mRNA (PMID 32533902)
- [bisphenol A co-treated with the compound co-treated with Dibutyl Phthalate] affects the methylation of RT1-A2 promoter (PMID 23359474)
- [bisphenol A co-treated with the compound co-treated with Dibutyl Phthalate] affects the methylation of RT1-CE7 promoter (PMID 23359474)
- [diethyl phthalate co-treated with the compound co-treated with Dibutyl Phthalate co-treated with diisononyl phthalate co-treated with diisobutyl phthalate co-treated with butylbenzyl phthalate] results in decreased expression of RTN1 mRNA (PMID 31199487)
- [diethyl phthalate co-treated with the compound co-treated with Dibutyl Phthalate co-treated with diisononyl phthalate co-treated with diisobutyl phthalate co-treated with butylbenzyl phthalate] results in decreased expression of RTN4R mRNA (PMID 31199487)
- [Dibutyl Phthalate co-treated with the compound co-treated with vinclozolin co-treated with prochloraz co-treated with procymidone co-treated with Linuron co-treated with epoxiconazole co-treated with Dichlorodiphenyl Dichloroethylene] results in decreased expression of RXRA mRNA (PMID 25607892)
- [Genistein co-treated with the compound] results in increased expression of SAT1 mRNA (PMID 36674726)
- [bisphenol A co-treated with the compound co-treated with Dibutyl Phthalate] affects the methylation of SATB2 promoter (PMID 23359474)
- [Genistein co-treated with the compound] results in decreased expression of SCARB1 mRNA (PMID 23959011)
- taxifolin inhibits the reaction [the compound results in decreased expression of SCARB1 mRNA] (PMID 36198370)
- taxifolin inhibits the reaction [the compound results in decreased expression of SCARB1 protein] (PMID 36198370)
- [Genistein co-treated with the compound] results in increased expression of SCARB2 mRNA (PMID 36674726)
- [bisphenol A co-treated with the compound co-treated with Dibutyl Phthalate] affects the methylation of SCD promoter (PMID 23359474)
- [diethyl phthalate co-treated with the compound co-treated with Dibutyl Phthalate co-treated with diisononyl phthalate co-treated with butylbenzyl phthalate] results in increased expression of SCD mRNA (PMID 31240115)
- [diethyl phthalate co-treated with the compound co-treated with Dibutyl Phthalate co-treated with diisononyl phthalate co-treated with diisobutyl phthalate co-treated with butylbenzyl phthalate] results in decreased expression of SCG3 mRNA (PMID 31199487)
- [the compound co-treated with Genistein] results in increased expression of SCGB3A1 mRNA (PMID 25031359)
- [bisphenol A co-treated with the compound co-treated with Dibutyl Phthalate] affects the methylation of SCN3B promoter (PMID 23359474)
- [diethyl phthalate co-treated with the compound co-treated with Dibutyl Phthalate co-treated with diisononyl phthalate co-treated with diisobutyl phthalate co-treated with butylbenzyl phthalate] results in decreased expression of SCN3B mRNA (PMID 31199487)
- [diethyl phthalate co-treated with the compound co-treated with Dibutyl Phthalate co-treated with diisononyl phthalate co-treated with diisobutyl phthalate co-treated with butylbenzyl phthalate] results in decreased expression of SCRN1 mRNA (PMID 31199487)
- [bisphenol A co-treated with the compound co-treated with Dibutyl Phthalate] affects the methylation of SCX promoter (PMID 23359474)
- [the compound co-treated with Genistein] results in increased expression of SEMA3A mRNA (PMID 32533902)
- [bisphenol A co-treated with the compound co-treated with Dibutyl Phthalate] affects the methylation of SEPTIN11 promoter (PMID 23359474)
- [the compound co-treated with Genistein] results in increased expression of SH2D1B mRNA (PMID 32533902)
- [diethyl phthalate co-treated with the compound co-treated with Dibutyl Phthalate co-treated with diisononyl phthalate co-treated with diisobutyl phthalate co-treated with butylbenzyl phthalate] results in decreased expression of SH3GL3 mRNA (PMID 31199487)
- [diethyl phthalate co-treated with the compound co-treated with Dibutyl Phthalate co-treated with diisononyl phthalate co-treated with diisobutyl phthalate co-treated with butylbenzyl phthalate] results in decreased expression of SH3TC2 mRNA (PMID 31199487)
- [Dibutyl Phthalate co-treated with the compound co-treated with vinclozolin co-treated with prochloraz co-treated with procymidone co-treated with Linuron co-treated with epoxiconazole co-treated with Dichlorodiphenyl Dichloroethylene] results in decreased expression of SHANK2 mRNA (PMID 25607892)
- [bisphenol A co-treated with the compound co-treated with Dibutyl Phthalate] affects the methylation of SHANK3 promoter (PMID 23359474)
- [bisphenol A co-treated with the compound co-treated with Dibutyl Phthalate] affects the methylation of SHC2 promoter (PMID 23359474)
- [diethyl phthalate co-treated with the compound co-treated with Dibutyl Phthalate co-treated with diisononyl phthalate co-treated with diisobutyl phthalate co-treated with butylbenzyl phthalate] results in decreased expression of SHC2 mRNA (PMID 31199487)
- [bisphenol A co-treated with the compound co-treated with Dibutyl Phthalate] affects the methylation of SIGLEC10 promoter (PMID 23359474)
- Hesperidin inhibits the reaction [the compound results in decreased expression of SIRT1 mRNA] (PMID 32050098)
- Hesperidin inhibits the reaction [the compound results in decreased expression of SIRT1 protein] (PMID 32050098)
- taxifolin inhibits the reaction [the compound results in decreased expression of SIRT1 protein] (PMID 36198370)
- [bisphenol A co-treated with the compound co-treated with Dibutyl Phthalate] affects the methylation of SIX5 promoter (PMID 23359474)
- [diethyl phthalate co-treated with the compound co-treated with Dibutyl Phthalate co-treated with diisononyl phthalate co-treated with diisobutyl phthalate co-treated with butylbenzyl phthalate] results in decreased expression of SLC13A2 mRNA (PMID 31199487)
- [Dibutyl Phthalate co-treated with the compound co-treated with vinclozolin co-treated with prochloraz co-treated with procymidone co-treated with Linuron co-treated with epoxiconazole co-treated with Dichlorodiphenyl Dichloroethylene] results in decreased expression of SLC1A2 mRNA (PMID 25607892)
- [Dibutyl Phthalate co-treated with the compound co-treated with vinclozolin co-treated with prochloraz co-treated with procymidone co-treated with Linuron co-treated with epoxiconazole co-treated with Dichlorodiphenyl Dichloroethylene] results in decreased expression of SLC1A6 mRNA (PMID 25607892)
- [Dietary Fats co-treated with diethyl phthalate co-treated with the compound co-treated with Dibutyl Phthalate co-treated with diisononyl phthalate co-treated with diisobutyl phthalate co-treated with butylbenzyl phthalate] results in increased expression of SLC27A4 mRNA (PMID 30599393)
- [diethyl phthalate co-treated with the compound co-treated with Dibutyl Phthalate co-treated with diisononyl phthalate co-treated with diisobutyl phthalate co-treated with butylbenzyl phthalate] results in decreased expression of SLC29A4 mRNA (PMID 31199487)
- the compound promotes the reaction [SREBF1 protein binds to SLC2A2 promoter] (PMID 30597186)
- 4,6-dimorpholino-N-(4-nitrophenyl)-1,3,5-triazin-2-amine inhibits the reaction [the compound results in decreased expression of SLC2A4 mRNA] (PMID 35460826)
- 4,6-dimorpholino-N-(4-nitrophenyl)-1,3,5-triazin-2-amine inhibits the reaction [the compound results in decreased expression of SLC2A4 protein] (PMID 35460826)
- [Ascorbic Acid co-treated with Vitamin E] inhibits the reaction [the compound affects the localization of SLC2A4 protein] (PMID 21911000)
- Verapamil inhibits the reaction [the compound results in decreased expression of SLC2A4 mRNA] (PMID 35460826)
- Verapamil inhibits the reaction [the compound results in decreased expression of SLC2A4 protein] (PMID 35460826)
- [bisphenol A co-treated with the compound co-treated with Dibutyl Phthalate] affects the methylation of SLC32A1 promoter (PMID 23359474)
- [diethyl phthalate co-treated with the compound co-treated with Dibutyl Phthalate co-treated with diisononyl phthalate co-treated with diisobutyl phthalate co-treated with butylbenzyl phthalate] results in decreased expression of SLC5A7 mRNA (PMID 31199487)
- [Dibutyl Phthalate co-treated with the compound co-treated with vinclozolin co-treated with prochloraz co-treated with procymidone co-treated with Linuron co-treated with epoxiconazole co-treated with Dichlorodiphenyl Dichloroethylene] results in decreased expression of SLIT1 mRNA (PMID 25607892)
- [bisphenol A co-treated with the compound co-treated with Dibutyl Phthalate] affects the methylation of SLX1B promoter (PMID 23359474)
- [bisphenol A co-treated with the compound co-treated with Dibutyl Phthalate] affects the methylation of SMARCA2 promoter (PMID 23359474)
- [diethyl phthalate co-treated with the compound co-treated with Dibutyl Phthalate co-treated with diisononyl phthalate co-treated with diisobutyl phthalate co-treated with butylbenzyl phthalate] results in decreased expression of SMIM24 mRNA (PMID 31199487)
- [bisphenol A co-treated with the compound co-treated with Dibutyl Phthalate] affects the methylation of SMO promoter (PMID 23359474)
- [diethyl phthalate co-treated with the compound co-treated with Dibutyl Phthalate co-treated with diisononyl phthalate co-treated with diisobutyl phthalate co-treated with butylbenzyl phthalate] results in decreased expression of SNHG11 mRNA (PMID 31199487)
- [bisphenol A co-treated with the compound co-treated with Dibutyl Phthalate] affects the methylation of SNX33 promoter (PMID 23359474)
- [Ascorbic Acid co-treated with Vitamin E] inhibits the reaction [the compound results in decreased expression of SOD1 protein] (PMID 30320191)
- [Ascorbic Acid co-treated with Vitamin E] inhibits the reaction [the compound results in increased expression of SOD1 protein] (PMID 29663635)
- Genistein inhibits the reaction [the compound results in increased expression of SOD2 mRNA] (PMID 26316063)
- Hesperidin inhibits the reaction [the compound results in decreased expression of SOD2 mRNA] (PMID 32050098)
- Hesperidin inhibits the reaction [the compound results in decreased expression of SOD2 protein] (PMID 32050098)
- Isoflavones inhibits the reaction [the compound results in decreased expression of SOD2 mRNA] (PMID 34197824)
- Isoflavones inhibits the reaction [the compound results in increased methylation of SOD2 promoter] (PMID 34197824)
- Plant Preparations inhibits the reaction [the compound results in decreased expression of SOD2 mRNA] (PMID 34197824)
- Plant Preparations inhibits the reaction [the compound results in increased methylation of SOD2 promoter] (PMID 34197824)
- taxifolin inhibits the reaction [the compound results in decreased expression of SOD2 mRNA] (PMID 36198370)
- Genistein inhibits the reaction [the compound results in increased expression of SOD3 mRNA] (PMID 26316063)
- [the compound co-treated with 4-vinyl-1-cyclohexene dioxide] results in decreased expression of SOHLH2 protein (PMID 29969652)
- [the compound co-treated with Genistein] results in increased expression of SOHLH2 mRNA (PMID 25031359)
- the compound promotes the reaction [4-vinyl-1-cyclohexene dioxide results in decreased expression of SOHLH2 mRNA] (PMID 29969652)
- Genistein inhibits the reaction [the compound results in decreased expression of SOHLH2 mRNA] (PMID 26316063)
- [bisphenol A co-treated with the compound co-treated with Dibutyl Phthalate] affects the methylation of SORBS3 promoter (PMID 23359474)
- [bisphenol A co-treated with the compound co-treated with Dibutyl Phthalate] affects the methylation of SOX14 promoter (PMID 23359474)
- [the compound co-treated with Genistein] results in decreased expression of SOX17 mRNA (PMID 25031359)
- Zinc inhibits the reaction [the compound results in decreased expression of SOX2 protein] (PMID 35841924)
- [bisphenol A co-treated with the compound co-treated with Dibutyl Phthalate] affects the methylation of SPATA2 promoter (PMID 23359474)
- [bisphenol A co-treated with the compound co-treated with Dibutyl Phthalate] affects the methylation of SPOCK3 promoter (PMID 23359474)
- [bisphenol A co-treated with the compound co-treated with Dibutyl Phthalate] affects the methylation of SPSB2 promoter (PMID 23359474)
- [Dibutyl Phthalate co-treated with the compound co-treated with vinclozolin co-treated with prochloraz co-treated with procymidone co-treated with Linuron co-treated with epoxiconazole co-treated with Dichlorodiphenyl Dichloroethylene] results in decreased expression of SPTBN2 mRNA (PMID 25607892)
- [Ascorbic Acid co-treated with Vitamin E] inhibits the reaction [the compound results in increased expression of SQSTM1 protein] (PMID 30320191)
- the compound promotes the reaction [Dietary Fats results in increased expression of SREBF1 mRNA] (PMID 33166671)
- [diethyl phthalate co-treated with the compound co-treated with Dibutyl Phthalate co-treated with diisononyl phthalate co-treated with butylbenzyl phthalate] results in decreased expression of and affects the methylation of SREBF1 mRNA (PMID 31240115)
- [diethyl phthalate co-treated with the compound co-treated with Dibutyl Phthalate co-treated with diisononyl phthalate co-treated with butylbenzyl phthalate] results in increased expression of and results in increased methylation of SREBF2 mRNA (PMID 31240115)
- [bisphenol A co-treated with the compound co-treated with Dibutyl Phthalate] affects the methylation of SRR promoter (PMID 23359474)
- [Genistein co-treated with the compound] results in increased expression of ST3GAL4 mRNA (PMID 36674726)
- [the compound co-treated with Genistein] results in increased expression of STAB1 mRNA (PMID 32533902)
- [Dibutyl Phthalate co-treated with the compound] results in decreased expression of STAR (PMID 17400582)
- [diethyl phthalate co-treated with the compound co-treated with Dibutyl Phthalate co-treated with diisononyl phthalate co-treated with diisobutyl phthalate co-treated with butylbenzyl phthalate] results in increased expression of STAR mRNA (PMID 35762964)
- [diisobutyl phthalate co-treated with Dibutyl Phthalate co-treated with butylbenzyl phthalate co-treated with the compound co-treated with diisononyl phthalate] results in decreased expression of STAR mRNA (PMID 37788136)
- [Genistein co-treated with the compound] results in decreased expression of STAR mRNA (PMID 23959011)

Compound: Diethylhexyl Phthalate (MeSH D004051)
